conserved hypothetical protein (PA2795); also called yjbN

Organism: Pseudomonas aeruginosa PAO1
Location: Cytoplasmic
General function: tRNA processing, oxidation-reduction process
Specific function: oxidoreductase activity, tRNA dihydrouridine synthase activity, flavin adenine dinucleotide binding, catalytic activity